Reaction: NADH + H+ + 4-Methoxybenzaldehyde <-> NAD+ + 4-Methoxybenzyl alcohol (SABIO-RK)
MetaNetX Reaction: MNXR130057